Pathway figure: A schematic view of the biosynthetic pathways of flavonoids
Paper: Identification and Characterization of Flavonoid Biosynthetic Enzyme Genes in Salvia miltiorrhiza (Lamiaceae). Yuxing Deng, et al. Molecules. 2018 Jun;23(6):1467. PMC6099592, F1
Text mining of the figure suggests these Homo sapiens genes: LYST

Caption: A schematic view of the biosynthetic pathways of flavonoids. The biosynthesis of flavonoids begins with the condensation of one molecule of p-coumaroyl-CoA derived from the general phenylpropanoid pathway (GPP) and three molecules of malonyl-CoA from the krebs cycle. Key enzymes are shown in blue letters. The Krebs cycle and the general phenylpropanoid pathway (GPP) are indicated in boxes with solid black lines. Dashed arrows denote multiple steps. Solid arrows represent single biosynthetic steps. CHS, chalcone synthase; CHI, chalcone isomerase; F3H, flavanone 3-hydroxylase; F3′H, flavonoid 3′-hydroxylase; F3′5′H, flavonoid 3′,5′-hydroxylase; DFR, dihydroflavonol reductase; ANS, anthocyanidin synthase; FLS, flavonol synthase; FNS, flavone synthase.
